chloroquine
Type: chemical
Organism: Homo sapiens
Identifier: CHEBI:3638

Targets:
1. chloroquine (chemical) down-regulates the quantity of IL6 (indirect). PMID 32283152
2. chloroquine (chemical) down-regulates the quantity of TNF (indirect). PMID 32283152
3. chloroquine (chemical) down-regulates the activity of ACE2 by chemical inhibition. PMID 32020029